mucin core 3 and core 4 O-glycosylation (MetaCyc pathway; reactions matched in BKMS-react)

- beta-1,3-galactosyl-O-glycosyl-glycoprotein beta-1,6-N-acetylglucosaminyltransferase (EC 2.4.1.102) [Homo sapiens GCNT1, GCNT3, GCNT4; Mus musculus Gcnt1, Gcnt3, Gcnt4]; acetylgalactosaminyl-O-glycosyl-glycoprotein beta-1,6-N-acetylglucosaminyltransferase (EC 2.4.1.148) [Homo sapiens GCNT3; Mus musculus Gcnt3]: UDP-N-acetyl-D-glucosamine + N-acetyl-beta-D-glucosaminyl-(1->3)-N-acetyl-D-galactosaminyl-R = UDP + N-acetyl-beta-D-glucosaminyl-(1->6)-[N-acetyl-beta-D-glucosaminyl-(1->3)]-N-acetyl-D-galactosaminyl-R
   note: natural substrates
   ids: KEGG R03514,R05915; MetaCyc 2.4.1.148-RXN; BRENDA BR47528
- acetylgalactosaminyl-O-glycosyl-glycoprotein beta-1,3-N-acetylglucosaminyltransferase (EC 2.4.1.147) [Homo sapiens B3GNT6; Mus musculus B3gnt6]: UDP-N-acetyl-alpha-D-glucosamine + N-Acetyl-alpha-D-galactosaminyl-polypeptide <=> UDP + N-Acetyl-beta-D-glucosaminyl-(1->3)-N-acetyl-D-galactosaminyl-R
   note: natural substrates, protein
   ids: KEGG R03513,R05909; MetaCyc 2.4.1.147-RXN
- polypeptide N-acetylgalactosaminyltransferase (EC 2.4.1.41) [Homo sapiens GALNT1, GALNT2, GALNT3, GALNT4, GALNT5, GALNT6, GALNT7, GALNT8, GALNT9, GALNT10, GALNT11, GALNT12; Mus musculus Galnt1, Galnt2, Galnt3, Galnt4, Galnt5, Galnt6, Galnt7, Galnt10, Galnt11, Galnt12, Galnt13, Galnt14]: UDP-N-acetyl-alpha-D-galactosamine + [protein]-(L-serine/L-threonine) = Tn antigen + UDP + H+
   note: natural substrates, protein
   ids: MetaCyc 2.4.1.41-RXN
Gene names in square brackets are Swiss-Prot proteins with that EC number.